MNXR130098: lactoylglutathione lyase

Reaction: 2,4,6-Trimethyl-S-mandelylglutathione (MNXM165605) = 2,4,6-trimethylphenylglyoxal (MNXM34488) + glutathione (MNXM490899)
Not balanced or not checked.
EC numbers: 4.4.1.5 (lactoylglutathione lyase)

The same reaction in each source database:
- SABIO-RK 10846: Reduced glutathione + 2,4,6-Trimethylphenylglyoxal = 2,4,6-Trimethyl-S-mandelylglutathione
